Prostaglandin G/H synthase 1 (gene PTGS1, UniProt O62664, BMDBP00046)

Organism: Bos taurus
Type: enzyme
EC: 1.14.99.1
General function: Involved in heme binding
Specific function: Converts arachidonate to prostaglandin H2 (PGH2), a committed step in prostanoid synthesis. Involved in the constitutive production of prostanoids in particular in the stomach and platelets. In gastric epithelial cells, it is a key step in the generation of prostaglandins, such as prostaglandin E2 (PGE2), which plays an important role in cytoprotection. In platelets, it is involved in the generation of thromboxane A2 (TXA2), which promotes platelet activation and aggregation, vasoconstriction and proliferation of vascular smooth muscle cells (By similarity).

Associated metabolites
Iron; Heme

Pathways
Lipid metabolism; Prostaglandin biosynthesis